Text mining of the figure suggests these Homo sapiens genes: MSC, CCL2, CXCL1, IL6, VEGFC, PDGFD, PDGFRB, VEGFA, HIF1A

Caption: Schematic illustrating interaction of key elements in the tumor stroma in CCA progression. Several components of the CCA tumor microenvironment activate mechanisms that promote tumor growth, migration and activation of tumor associated angiogenesis and lymphangiogenesis. Interaction between VEC and CCA cell via VEGFR2-VEGFA assisted by neuropilin leads to tumor angiogenesis via upregulation of PI3K/Akt pathway. HIF1α activated by an inflamed tumor microenvironment stimulates CCA progression. VEGFC secreted by CCA as well by CAF (via PDGFD stimulation of tumor cells) aids in the process of lymphangiogenesis by stimulating LECs to divide via VEGFR3 engagement and upregulation of ERK/JNK pathway. Further contributing to the surrounding milieu, exosomal vesicles secreted by CCA triggers production of IL6, CCL2, CXCL1, CXC3CL1, and PDGF-AA which in turn when secreted in the tumor stroma induces CCA proliferation and growth pathways. CCA, Cholangiocarcinoma; MSC, Mesenchymal Stem Cell; LEC, Lymphatic Endothelial Cell; CAF, Cancer Associated Fibroblast; VEC, Vascular Endothelial Cell; PDGF-AA, Platelet Derived Growth Factor-AA; CXC3CL1, Chemokine Ligand 1 (Fractalkine); CCL2, C-C Motif Chemokine Ligand 2; CXCL1, C-X-C Motif Chemokine Ligand 1; IL6, Interleukin 6; VEGFR3, Vascular Endothelial Growth Factor Receptor 3; VEGFC, Vascular Endothelial Growth Factor C; VEGFA, Vascular Endothelial Growth Factor A; VEGFR2, Vascular Endothelial Growth Factor 2; PI3K, Phosphoinositide 3-kinase; Akt, Protein Kinase B; HIF1α, Hypoxia Inducible Factor 1 α; PDGFD, Platelet Derived Growth Factor D; PDGFRB, Platelet Derived Growth Factor Receptor B; ERK, Extracellular Receptor Kinase; JNK, c-Jun N-terminal Kinase.
Paper: Inflammation and Progression of Cholangiocarcinoma: Role of Angiogenic and Lymphangiogenic Mechanisms. Sukanya Roy, et al. Front Med (Lausanne). 2019;6:293. PMC6930194, F1
Pathway figure: Schematic illustrating interaction of key elements in the tumor stroma in CCA progression
